# yloB

Organism: Bacillus subtilis 168
Source: DBTBS 4.1

Genes
Genes Synonyms Direction Genome position Function COG ID
yloB
+ 1637965..1640637 COG0474P

Operon evidence: Genome analysis; upstream gene is on the opposite strand
Reference: Genbank Y13937

Promoters

Binding factor Regulation Location Absolute position Binding seq.(cis-element) Experimental evidence
SigE Promoter ND ND ND Feucht A, et al. (2003): AR DB RG
Raeymaekers L, et al. (2002): Western blotting

Terminator

Terminator sequence Absolute position Position from stop codon Free energy [kcal/mol] Downstream of
ATATAATCTTAGGGGTAATAGCGTGTCTATTGCCCTTTTATTATGAGAAC
            >>>>>>>>>     <<<<<<<<<
1640659..1640681
22..44
-11.9
yloB
